Curated chemical-gene interactions, Comparative Toxicogenomics Database
Organism: Mus musculus

The compound results in decreased activity of protein:
- Cdk2 (PMID 19046382)

Interactions in context:
- the compound inhibits the reaction [APP protein results in increased cleavage of CASP3 protein] (PMID 21699726)
- the compound inhibits the reaction [APP protein results in increased expression of and results in increased secretion of IL1B protein] (PMID 21699726)
- the compound inhibits the reaction [APP protein results in increased expression of and results in increased secretion of TNF protein] (PMID 21699726)
- the compound inhibits the reaction [APP protein results in increased phosphorylation of EIF2AK2 protein] (PMID 21699726)
- the compound inhibits the reaction [APP protein results in increased phosphorylation of RELA protein] (PMID 21699726)
- the compound inhibits the reaction [lipopolysaccharide, E coli O55-B5 results in increased activity of CASP3 protein] (PMID 28511573)
- the compound inhibits the reaction [Sucrose results in increased activity of CASP3 protein] (PMID 27920257)
- the compound inhibits the reaction [erastin results in increased expression of CHAC1 mRNA] (PMID 30817950)
- the compound inhibits the reaction [lipopolysaccharide, E coli O55-B5 results in increased phosphorylation of CHUK protein] (PMID 28511573)
- the compound inhibits the reaction [erastin results in increased expression of DDIT3 mRNA] (PMID 30817950)
- the compound inhibits the reaction [Dextran Sulfate results in increased phosphorylation of EIF2AK2 protein] (PMID 27920257)
- the compound inhibits the reaction [lipopolysaccharide, E coli O55-B5 results in increased phosphorylation of EIF2AK2 protein] (PMID 28511573)
- the compound inhibits the reaction [Lipopolysaccharides results in increased phosphorylation of EIF2AK2 protein] (PMID 27718290)
- the compound inhibits the reaction [Sucrose results in increased phosphorylation of EIF2AK2 protein] (PMID 27920257)
- the compound inhibits the reaction [erastin results in increased phosphorylation of ERN1 protein] (PMID 30817950)
- the compound inhibits the reaction [Sucrose affects the localization of GAPDH protein] (PMID 27920257)
- the compound inhibits the reaction [Dextran Sulfate results in increased phosphorylation of IKBKE protein] (PMID 27920257)
- the compound inhibits the reaction [Dextran Sulfate results in increased expression of IL1B mRNA] (PMID 27920257)
- the compound inhibits the reaction [lipopolysaccharide, E coli O55-B5 results in increased expression of IL1B protein] (PMID 28511573)
- the compound inhibits the reaction [Dextran Sulfate results in increased expression of IL6 mRNA] (PMID 27920257)
- the compound inhibits the reaction [lipopolysaccharide, E coli O55-B5 results in increased expression of IL6 protein] (PMID 28511573)
- the compound inhibits the reaction [erastin results in increased phosphorylation of MAPK1 protein] (PMID 30817950)
- the compound inhibits the reaction [Lipopolysaccharides results in increased phosphorylation of MAPK1 protein] (PMID 27718290)
- the compound inhibits the reaction [erastin results in increased phosphorylation of MAPK3 protein] (PMID 30817950)
- the compound inhibits the reaction [Lipopolysaccharides results in increased phosphorylation of MAPK3 protein] (PMID 27718290)
- the compound inhibits the reaction [erastin results in increased phosphorylation of MAPK8 protein] (PMID 30817950)
- the compound inhibits the reaction [Lipopolysaccharides affects the localization of NFKB1 protein] (PMID 27718290)
- the compound inhibits the reaction [lipopolysaccharide, E coli O55-B5 results in increased phosphorylation of NFKBIA protein] (PMID 28511573)
- the compound inhibits the reaction [Lipopolysaccharides results in increased phosphorylation of NFKBIA protein] (PMID 27718290)
- the compound inhibits the reaction [Dextran Sulfate results in increased expression of NOS2 mRNA] (PMID 27920257)
- the compound inhibits the reaction [Sucrose results in increased expression of NOS2 mRNA] (PMID 27920257)
- the compound inhibits the reaction [Dextran Sulfate results in increased phosphorylation of RELA protein] (PMID 27920257)
- the compound inhibits the reaction [lipopolysaccharide, E coli O55-B5 results in increased activity of RELA protein] (PMID 28511573)
- the compound inhibits the reaction [lipopolysaccharide, E coli O55-B5 results in increased phosphorylation of RELA protein] (PMID 28511573)
- the compound inhibits the reaction [Lipopolysaccharides affects the localization of RELA protein] (PMID 27718290)
- the compound inhibits the reaction [lipopolysaccharide, E coli O55-B5 results in increased expression of TNF protein] (PMID 28511573)

Effects on cell and tissue processes:
- the compound inhibits the reaction [lipopolysaccharide, E coli O55-B5 results in increased apoptotic process], in Lung (PMID 28511573)
- [erastin co-treated with the compound] results in increased ATP biosynthetic process, in Hippocampus, Cell Line, Transformed (PMID 30817950)
- the compound results in increased ATP biosynthetic process, in Hippocampus, Cell Line, Transformed (PMID 30817950)
- the compound inhibits the reaction [TNF protein results in increased bone resorption], in Skull (PMID 25739386)
- EIF2AK2 protein affects the reaction [the compound inhibits the reaction [erastin results in increased cell death]], in Hippocampus, Cell Line, Transformed (PMID 30817950)
- the compound inhibits the reaction [3-nitropropionic acid results in increased cell death], in Corpus Striatum, Neocortex (PMID 19046382)
- the compound inhibits the reaction [erastin results in increased cell death], in Hippocampus, Cell Line, Transformed (PMID 30817950)
- the compound inhibits the reaction [homocysteic acid results in increased cell death], in Hippocampus, Neurons, Cell Line (PMID 19046382)
- the compound inhibits the reaction [Sucrose results in decreased cell growth], in Embryo, Mammalian, Fibroblasts (PMID 27920257)
- the compound inhibits the reaction [3-nitropropionic acid affects locomotion involved in locomotory behavior], in Corpus Striatum, Neocortex (PMID 19046382)
- the compound results in increased negative regulation of mitotic cell cycle, in Hippocampus, Neurons, Cell Line (PMID 19046382)
- the compound inhibits the reaction [Sucrose results in increased nitric oxide biosynthetic process], in Embryo, Mammalian, Fibroblasts (PMID 27920257)
- the compound inhibits the reaction [TNF protein results in increased osteoclast differentiation], in Skull (PMID 25739386)
- the compound affects oxygen metabolic process, in Hippocampus, Cell Line, Transformed (PMID 30817950)
- the compound inhibits the reaction [erastin affects oxygen metabolic process], in Hippocampus, Cell Line, Transformed (PMID 30817950)
- the compound inhibits the reaction [erastin results in increased reactive oxygen species biosynthetic process], in Hippocampus, Cell Line, Transformed, Mitochondria (PMID 30817950)

Compound: GW 506033X (MeSH C000617853)
